Possible Homo sapiens genes, matched automatically to the figure's text: TLR3, IFNB1, IFIH1, CXCL10

Caption: Proposed signaling pathway of TLR3-mediated CXCL10 expression in human rheumatoid fibroblast-like synoviocytes
Paper: Role of MDA5 in regulating CXCL10 expression induced by TLR3 signaling in human rheumatoid fibroblast-like synoviocytes. Tatsuro Saruga, et al. Mol Biol Rep. 2021;48(1):425-433. PMC7884359, F5
Pathway figure: Proposed signaling pathway of TLR3-mediated CXCL10 expression in human rheumatoid fibroblast-like synoviocytes
